Automatic matches of the figure's words to Homo sapiens gene names (unchecked): SIRT3, SIRT2, NLRP3, SIRT4, CXCR4, JAK2, MSC, SIRT7, CTNNB1, SOX2, NANOG, SIRT6, TET1, TET2

Caption: (A). The dysfunction of SIRT2 and SIRT3 in aged HSCs finally leads to HSC vulnerability. In aging HSCs, the activity of SIRT2 is decreased, resulting in an increase in NLRP3 inflammasome activity. In turn, the decrease in SIRT3 activity results in damage to HSCs due to ROS accumulation. (B). The main effects of SIRT4 in SC aging. SIRT4 dysfunction can affect the cellular functions outlined above. (C). SIRT5 upregulation mediated by CXCR4 via JAK2 can rescue normal mitochondrial function in ESCs. (D). SIRT6-mediated epigenetic regulatory functions in SCs. TET1/2 inhibition via Oct4, Sox2, and Nanog may affect neuroectodermal differentiation. Inhibition of Wnt target molecules may regulate the self-renewal capacity of HSCs. Stimulation of NRF2 target molecules may enhance the stress resistance of MSCs. (E). SIRT7 deletion enhances the osteogenic differentiation of MSCs in bone marrow by elevating H3K18ac levels at the promoter of the OSX transcription factor and activating the Wnt/β-catenin signaling pathway. This figure was partly created with BioRender.com
Paper: Sirtuins Affect Cancer Stem Cells via Epigenetic Regulation of Autophagy. Ferenc Sipos, et al. Biomedicines. 2024 Feb;12(2). PMC10886574, F3
Pathway figure: Sirtuins Affect Cancer Stem Cells via Epigenetic Regulation of Autophagy
